# TYRO3
Organism: Homo sapiens
Protein name: Tyrosine-protein kinase receptor TYRO3

Receptors in cell-cell communication lists:
1. GAS6 (Growth arrest-specific protein 6): listed by HPMR (via LIANA); most lists have ligand and receptor the other way round
2. HAVCR1 (Hepatitis A virus cellular receptor 1): listed by Cellinker (via LIANA)
3. LILRB5 (Leukocyte immunoglobulin-like receptor subfamily B member 5): listed by Cellinker (via LIANA)
4. UNC5D (Netrin receptor UNC5D): listed by Cellinker (via LIANA)